CMP-N-acetylneuraminate Biosynthesis

ModelSEED biochemistry holds 9 reactions in this class.

Broader classes: CMP-sugar Biosynthesis; Sugar Nucleotide Biosynthesis; Sugar Biosynthesis; Carbohydrate Biosynthesis

Pathways whose reactions all fall in this class (2):
- CMP-N-acetylneuraminate biosynthesis I (eukaryotes) (7 reactions)
- CMP-N-acetylneuraminate biosynthesis II (bacteria) (5 reactions)